Candidate Homo sapiens genes, from OCR of the figure and alias matching: MICE, ASXL1, ABCA1

Caption: Schematic Mechanism: We therefore proposed a mechanistic hypothesis: ApoE4 acts to suppress Asxl1 expression. This initial insult destabilizes the Asxl1–LXRα–MLL complex, leading to diminished LXRα binding and a loss of the activating H3K4me3 mark at the Abca1 promoter. The transcriptional downregulation of Abca1 that follows disrupts cellular lipid homeostasis, directly driving microglial lipid droplet accumulation and functional impairment, including compromised Aβ clearance (as shown in the left panel of the mechanism schematic). Conversely, bolstering Asxl1 expression can restore this regulatory axis, enhance lipid efflux, and promote a functional, anti-inflammatory microglial state (right panel), thereby validating the proposed pathway
Paper: ApoE4 Drives Microglial Lipid Dysregulation in Alzheimer’s Disease via Epigenetic Reprogramming of the Asxl1/LXRα–H3K4me3 Axis. Lanyan Lin, et al. J Neuroinflammation. 2026;23(NA). PMC13088513, F10
Pathway figure: Schematic Mechanism: We therefore proposed a mechanistic hypothesis: ApoE4 acts to suppress Asxl1 expression
